Organism: Corynebacterium aurimucosum ATCC 700975
Source: RegPrecise 3
Regulator type: Transcription factor
Regulation mode: activator
Size: 2 genes in 1 operons
Method: comparative genomics reconstruction; positions are relative to the first gene's start codon

Regulated operons:
Operon pdxS-pdxT
  Site: TAAGTGGTCT-(14)-AAAATGGCTC-(7)-GGACCAATTT at -71 (score 13.9)
  pdxS (cauri_0520): Pyridoxine biosynthesis glutamine amidotransferase, synthase subunit (EC 2.4.2.-)
  pdxT (cauri_0521): Pyridoxine biosynthesis glutamine amidotransferase, glutaminase subunit (EC 2.4.2.-)

Regulon: PdxR regulon
Biological process: Pyridoxine biosynthesis
Effector: Pyridoxal-5-phosphate
Regulator family: GntR/MocR
Regulator locus tag: cauri_0519
Regulog: PdxR - Corynebacteriaceae
